Structure of molecules in the glutamine-arginine-proline pathway
The Proline Regulatory Axis and Cancer. James Ming Phang, et al. Front Oncol. 2012;2:60. PMC3380417, F2

Structure of molecules in the glutamine-arginine-proline pathway. Glutamic-γ-semialdehyde is the open-chain tautomer of Δ1-pyrroline-5-carboxylic acid.
